Regulated operon: ykvR
Species: Bacillus subtilis 168
Database: DBTBS 4.1

Genes
Genes Synonyms Direction Genome position Function COG ID
ykvR
+ 1447251..1447541

 

Operon evidence: Genome analysis; downstream gene is on the opposite strand
Reference: Au N, et al. (2005)

Promoters

Binding factor Regulation Location Absolute position Binding seq.(cis-element) Experimental evidence
LexA Negative ND 1447123..1447145 TTAACGAACGTATGTTTGTAAAG Au N, et al. (2005): GS

Terminator

Terminator sequence Absolute position Position from stop codon Free energy [kcal/mol] Downstream of
AATAGACAAAAACGCCGATTCATGATCGGTGTTTTTTATGTAAAAA
            >>>>>>>>   <<<<<<<<
1447529..1447547
-12..6
-10.8
ykvR
